PSMD2: innate immunity interactions
Curated in InnateDB. Organism: Homo sapiens.

GRK5 physically associates with PSMD2 (physical association). pull down, epithelial cell, breast adenocarcinoma cell line, PMID 22952844